iSFV_1184: Reactions with no subsystem
Organism: Shigella flexneri 5 str. 8401
10 reactions and 9 genes.

reaction | equation | compartment | EC | gene rule | PMID
2,3-dehydroadipyl-CoA hydratase | 2,3-dehydroadipyl-CoA + H2O → (3S)-3-Hydroxyadipyl-CoA | cytosol | 4.2.1.17 | fadB [SFV_3654] or SFV_2409 | -
L-sorbosone dehydrogenase | NADP+ + D-Sorbitol 6-phosphate → H+ + NADPH + Sorbose 1-phosphate | cytosol | - | sorE [SFV_4093] | -
Glucosyltransferase III (LPS core synthesis) | Glucosyl-galactosyl-glucosyl-inner core oligosaccharide lipid A + UDPglucose → Glucosyl-glucosyl-galactosyl-glucosyl-inner core oligosaccharide lipid A + H+ + UDP | cytosol | - | waaJ [SFV_3904] | -
URFGTT | 2-Octaprenyl-6-methoxy-1,4-benzoquinone + S-Adenosyl-L-methionine → 2-Octaprenyl-3-methyl-6-methoxy-1,4-benzoquinone + S-Adenosyl-L-homocysteine + H+ | cytosol | 2.1.1.163, 2.1.1.201 | ubiE [SFV_3665] | -
Raffinose hydrolyzing enzyme | H2O + Raffinose C18H32O16 → D-Fructose + Melibiose | cytosol | 3.2.1.26 | SFV_2422 | -
(S)-Malate:(acceptor) oxidoreductase | FAD + L-Malate → FADH2 + Oxaloacetate | cytosol | 1.1.5.4 | mqo | -
S-adenosylmethione:2-demethylmenaquinone methyltransferase | 2-Demethylmenaquinone 8 + S-Adenosyl-L-methionine → S-Adenosyl-L-homocysteine + H+ + Menaquinone 8 | cytosol | - | ubiE [SFV_3665] | -
Phenylpyruvate:oxygen oxidoreductase (hydroxylating,decarboxylating) | O2 + Phenylpyruvate → 2-Hydroxyphenylacetate + CO2 | cytosol | 1.13.11.27 | SFV_4284 | -
Beta-fructofuranosidase | H2O + Sucrose 6-phosphate → D-Fructose + D-Glucose 6-phosphate | cytosol | 3.2.1.26 | SFV_2422 | -
Na+/malate symporter | L-Malate [extracellular space] + Sodium [extracellular space] → L-Malate [periplasm] + Sodium [periplasm] | several | - | ybhI [SFV_0753] | -

Genes: fadB, SFV_2409, sorE, waaJ, ubiE, SFV_2422, mqo, SFV_4284, ybhI